Cardiac muscle tissue development enabled by washc5 Drer
Organism: Danio rerio
Type: Gene Ontology causal activity model

Activities:
1. activity of washc5 [mutant phenotype: PMID 32417190]
   is causally upstream of or within regulation of cardiac myofibril assembly [mutant phenotype: PMID 32417190]
2. activity of washc5 [mutant phenotype: PMID 32417190]
   is causally upstream of or within cardiac muscle tissue development [mutant phenotype: PMID 32417190]
Other statements:
- cardiac muscle tissue development
- molecular_function
- regulation of cardiac myofibril assembly
- washc5

Gene products: washc5